O-Succinyl-L-homoserine
KEGG compound C01118
Also called: O4-Succinyl-L-homoserine; O-Succinylhomoserine

## Properties
* Formula: C8H13NO6
* Exact mass: 219.0743
* Mol weight: 219.19

## Reactions
* O-Succinyl-L-homoserine + H2O <=> 2-Oxobutanoate + Succinate + Ammonia (R00999, EC 2.5.1.48)
* O-Succinyl-L-homoserine + Hydrogen sulfide <=> L-Homocysteine + Succinate (R01288, EC 2.5.1.48, 2.5.1.-)
* Succinyl-CoA + L-Homoserine <=> CoA + O-Succinyl-L-homoserine (R01777, EC 2.3.1.46)
* Cystathionine + Succinate <=> O-Succinyl-L-homoserine + L-Cysteine (R02508, EC 2.5.1.48)
* O-Succinyl-L-homoserine + L-Cysteine <=> L-Cystathionine + Succinate (R03260, EC 2.5.1.48)
* O-Succinyl-L-homoserine + L-Selenocysteine <=> L-Selenocystathionine + Succinate (R04946, EC 2.5.1.48)

## Pathways
* Cysteine and methionine metabolism (map00270)
* Sulfur metabolism (map00920)
* Metabolic pathways (map01100)
* Biosynthesis of secondary metabolites (map01110)
* Microbial metabolism in diverse environments (map01120)
* Biosynthesis of amino acids (map01230)

## Modules
* Methionine biosynthesis, aspartate => homoserine => methionine (M00017)

## Cross-references
* CAS: 1492-23-5
* PubChem: 4349
* ChEBI: 16160
* KNApSAcK: C00019621
* NIKKAJI: J1.770.210F
